Stages of miRNA formation and tumor growth resulting from reduced expression of PTEN
The Application of Next-Generation Sequencing to Define Factors Related to Oral Cancer and Discover Novel Biomarkers. Soyeon Kim, et al. Life (Basel). 2020 Oct;10(10):228. PMC7599837, F2

Stages of miRNA formation and tumor growth resulting from reduced expression of PTEN. (1) In the nucleus, the miRNA gene is transcribed by RNA Polymerase II (RNA Pol. II), and the resulting product is primary miRNA (pri-miRNA). (2) The pri-miRNA is then modified into precursor miRNA (pre-miRNA) by Drosha. (3) Dicer then trims the pre-miRNA into shorter (21-23bp), double-stranded miRNA in the cytoplasm. (4) One of the strands is fixed to the RNA-induced silencing complex (RISC). (5) When the fixed miRNA strand in the RISC binds to a perfectly complementary mRNA strand, degradation of mRNA occurs, thereby suppressing the expression of target mRNA. (6) The binding of miR-21 to PTEN results in reduced expression of PTEN. (7) The decrease in PTEN activates the PI3K/AKT pathway instead of suppressing it. (8) Constant activation of AKT occurs, leading to cell survival.

Text mining of the figure suggests these Homo sapiens genes: DICER1, DROSHA, SCPEP1, PIK3CA, PIK3CG, PIK3R3, PIK3R4, PIK3CB, PIK3CD, PIK3R5, PIK3R6, PTEN
